# NtrC regulon

Organism: Hyphomonas neptunium ATCC 15444
Source: RegPrecise 3
Regulator type: Transcription factor
Regulation mode: activator (repressor)
Size: 7 genes in 2 operons
Method: comparative genomics reconstruction; positions are relative to the first gene's start codon

Regulated operons:
- glnB-glnA. Sites: CGCCCAATCTTTAATCA at -145 (score 4.5); TGCACAATCTTTAATCT at -124 (score 4.1). Genes: glnB (HNE_2083): Nitrogen regulatory protein P-II; glnA (HNE_2084): Glutamine synthetase type I (EC 6.3.1.2).
- nifR3-ntrB-ntrC-ntrY-ntrX. Site: TGCCCATGATTTGTGCG at -10 (score 4.5). Genes: nifR3 (HNE_2013): Predicted oxidoreductase, FAD binding; ntrB (HNE_2012): Nitrogen regulation protein NR(II) (EC 2.7.3.-); ntrC (HNE_2011): Nitrogen regulation protein NR(I), Fis family; ntrY (HNE_2010): Nitrogen regulation protein NtrY, sensor kinase (EC 2.7.3.-); ntrX (HNE_2009): Nitrogen assimilation transcriptional regulator NtrX, Fis family.

Biological process: Nitrogen assimilation
Effector: Phosphorylated NtrB, signal histidine kinase
Regulator family: Fis
Regulator locus tag: HNE_2011
Regulog: NtrC - Rhodobacterales
